# VAMP7
Organism: Homo sapiens

Complexes listed under this subunit:
1. SNARE complex (STX4, VAMP1, VAMP7): VAMP1, VAMP7, STX4 [CORUM, Compleat; PMID 16920918]
2. SNARE complex STX17-SNAP29-VAMP7: SNAP29, VAMP7, STX17 [ComplexPortal; PMID 38534345, 30655294, 23217709, 25686604, 29790818, 37848589, 14755292]
3. SNARE complex STX17-SNAP47-VAMP7: VAMP7, STX17, SNAP47 [ComplexPortal; PMID 38534345, 30655294, 23217709, 25686604, 29790818, 37848589, 14755292, 38182888]